MNXR185111: reaction in the MetaNetX namespace

Reaction: 6-methylthiohexanonitrile oxide (MNXM1104998) + Flavin (MNXM729101) + H2O (WATER) = (E)-6-(methylsulfanyl)hexanal oxime (MNXM3517) + Reduced flavin (MNXM728242) + O2 (MNXM735438)
Not balanced or not checked.
Compounds:
- 6-methylthiohexanonitrile oxide (MNXM1104998; seedM:cpd23395), C7H15NO2S, charge 0, SMILES CSCCCCCC[N+](=O)[O-]
- Flavin (MNXM729101; seedM:cpd11630), C12H9N4O2*, charge 0, SMILES [*]N1C2=CC(C)=C(C)C=C2N=C2C(=O)NC(=O)N=C21
- H2O (WATER; mnx:WATER), H2O, charge 0, SMILES [H]O[H]
- (E)-6-(methylsulfanyl)hexanal oxime (MNXM3517; chebi:134681), C7H15NOS, charge 0, SMILES CSCCCCC/C=N/O
- Reduced flavin (MNXM728242; seedM:cpd21035), C12H11N4O2*, charge 0, SMILES [*]N1C2=CC(C)=C(C)C=C2NC2C(=O)NC(=O)N=C21
- O2 (MNXM735438; chebi:15379), O2, charge 0, SMILES O=O

The same reaction in each source database:
- ModelSEED rxn43369: O2 + 6-Methylthiohexanaldoxime + Reduced flavin = H2O + 2 H+ + Flavin + 6-methylthiohexanonitrile oxide
